Vitamin K 3
organism not stated, Comparative Toxicogenomics Database, MeSH D024483

Vitamin K 3 results in decreased activity of protein:
- AOX1 (PMID 3741414)

Interactions in context:
- NQO1 protein results in increased reduction of Vitamin K 3 (PMID 27558805)
- POR protein results in increased reduction of Vitamin K 3 (PMID 27558805)
- Vitamin K 3 promotes the reaction [[XDH protein results in increased reduction of Nitric Oxide] which results in increased chemical synthesis of Nitrous Oxide] (PMID 19301825)

Effects on cell and tissue processes:
- Buthionine Sulfoximine inhibits the reaction [Vitamin K 3 results in increased apoptotic process], in Embryonic Structures, Cells, Cultured (PMID 11796208)
- TP53 protein affects the reaction [Vitamin K 3 results in increased apoptotic process], in Embryonic Structures, Cells, Cultured (PMID 11796208)
- Vitamin K 3 results in increased apoptotic process, in Embryonic Structures, Cells, Cultured (PMID 11796208)
